MNXR111593: 2',3,4,4',6'-peptahydroxychalcone 4'-O-glucoside:oxygen oxidoreductase

Reaction: 2 H(+) + 2 2',3,4,4',6'-pentahydroxychalcone 4'-O-beta-D-glucoside + O2 = 2 aureusidin 6-O-beta-glucoside + 2 H2O
Mass and charge balanced.
EC numbers: 1.21.3.6 (aureusidin synthase)

The same reaction in each source database:
- KEGG R08010 (2',3,4,4',6'-peptahydroxychalcone 4'-O-glucoside:oxygen oxidoreductase): 2 2',3,4,4',6'-Peptahydroxychalcone 4'-O-glucoside + Oxygen <=> 2 Aureusidin 6-O-glucoside + 2 H2O
- MetaCyc RXN-3102 (2',4,4',6'-tetrahydroxychalcone:oxygen oxidoreductase): 2 2',3,4,4',6'-pentahydroxychalcone 4'-O-beta-D-glucoside + dioxygen => 2 aureusidin 6-O-glucoside + 2 H2O
- Rhea 34195: 2 2',3,4,4',6'-pentahydroxychalcone 4'-O-beta-D-glucoside + O2 + 2 H(+) = 2 aureusidin 6-O-beta-glucoside + 2 H2O
- ModelSEED rxn07800 (2',3,4,4',6'-peptahydroxychalcone 4'-O-glucoside:oxygen oxidoreductase; 2',3,4,4',6'-peptahydroxychalcone 4'-O-glucoside:oxygen; R08010): O2 + 2 H+ + 2 PHC 4'-O-glucoside = 2 H2O + 2 Aureusidin 6-O-glucoside
- ModelSEED rxn47742 (2',4,4',6'-tetrahydroxychalcone:oxygen oxidoreductase): O2 + 2 H+ + 2 pentahydroxychalcone 4'-O-glucoside = 2 H2O + 2 Aureusidin 6-O-glucoside
